Organism: Homo sapiens

Complexes listed under this subunit:
- [this subunit] x12 [PDB; PDB:7sv2, PDB:8sg5, PDB:9ms2, PDB:5veu]
- HT_DM_Cluster380: CYP3A4, [this subunit], CYP3A7, TBXAS1, CYP3A43 [Compleat; PMID 22036573]
- HT_DM_Cluster243: CYP3A4, ACP2, ACP3, [this subunit], CYP3A7, TBXAS1, ACP4, CYP3A43 [Compleat; PMID 22036573]
- HT_DM_Cluster149: CYP3A4, [this subunit], FMO4, FMO3, FMO5, FMO1, ICA1, ICA1L, FMO2, CYP3A43 [Compleat; PMID 22036573]

Subunit: CYP3A5